Alprostadil Action Pathway (SMP0127008, PW128627)

Organism: Homo sapiens
Category: Metabolite Pathway / Drug Action

Summary
Alprostadil is a medication used for two distinct purposes. First, it is employed in the treatment of erectile dysfunction in men for whom oral treatment is either contraindicated or ineffective. It can be administered either through an intracavernosal injection or an intraurethral suppository. Alprostadil, a synthetic form of prostaglandin E1 (PGE1), acts as a potent vasodilator, promoting smooth muscle relaxation within the corpus cavernosum of the penis. This relaxation allows for increased blood flow into the penis, resulting in penile swelling, elongation, and rigidity, thus facilitating erections. Second, alprostadil is used in neonatal patients with congenital heart defects that depend on a patent ductus arteriosus (DA) for survival until corrective or palliative surgery can be performed. In this context, alprostadil acts as a smooth muscle relaxant, preventing or reversing the functional closure of the DA that naturally occurs shortly after birth. By relaxing the DA smooth muscle, alprostadil ensures continued pulmonary or systemic blood flow in neonates with congenital heart defects. It's important to note that the use of alprostadil for these purposes should be under the supervision of healthcare professionals, as it involves specific dosages and administration methods tailored to the patient's condition.

Proteins
Prostacyclin receptor (PTGIR, P43119)

Compounds and other labels in the diagram
Activation; Magnesium; Protein

References
PMID 29126136, PMID 11423534, PMID 11932268, PMID 12609998, PMID 11230166, PMID 14702039, PMID 12853948